Pathway figure: Neutrophils in pre-metastatic niche
Paper: Neutrophil: A New Player in Metastatic Cancers. Mengyue Wu, et al. Front Immunol. 2020;11:565165. PMC7546851, F4

Caption: The role of neutrophils in pre-metastatic niche. Primary tumor cells secret various cytokines, chemokines, and signals to recruit neutrophils to distant organs to form pre-metastatic niche. For example, tumor cell secreted-IL-8, MCP-1, GROα, GROβ, and G-CSF can mobilize neutrophils to the pre-metastatic niche, which then facilitate colonization of tumor cells and subsequent metastasis; GM-CSF produced by tumor cells can induce transferrin synthesis in neutrophils through the Jak/Stat5β pathway; TIMP-1 increases SDF1 levels, which in turn promote recruitment of neutrophils to the liver to promote liver metastasis; tumor exosomal RNAs activate TLR3 to induce chemokines that are critical for neutrophil recruitment and lung pre-metastatic niche formation. At pre-metastatic niche, activated neutrophils produce IL-1β, TNF-α, IL-6, and Cox-2, and degranulate azurophilic granules to release elastase and cathepsin G, leading to degradation of the Tsp-1 and enhanced metastasis. In addition, neutrophils support metastatic lung colonization via ALOX5-dependent leukotriene (LT) synthesis/release.
